A glycan

## Properties
* Composition: (GDP-LFuc)1

## Reactions
* this glycan + G00103 <=> GDP + G00104 (R05904, EC 2.4.1.152)
* this glycan + GM1 <=> GDP + Fucosyl-GM1 (R05944, EC 2.4.1.-)
* this glycan + Galactosylgloboside <=> GDP + Globo-H (R05968, EC 2.4.1.69)
* this glycan + G00015 <=> GDP + Core fucose (R05988, EC 2.4.1.68)
* this glycan + G00015 <=> GDP + G00178 (R06015, EC 2.4.1.214)
* this glycan + Paragloboside <=> GDP + IV2Fuc-nLc4Cer (R06024, EC 2.4.1.69)
* this glycan + Paragloboside <=> GDP + III3Fuc-nLc4Cer (R06025, EC 2.4.1.152, 2.4.1.65)
* this glycan + IV3Gala-nLc4-Cer <=> GDP + Type II B antigen (R06027, EC 2.4.1.-)
* this glycan + Gal-TypeIIA glycolipid <=> GDP + Type IIIH glycolipid (R06031, EC 2.4.1.69)
* this glycan + nLc6Cer <=> GDP + VI2Fuc-nLc6 (R06035, EC 2.4.1.69)
* this glycan + nLc6Cer <=> GDP + V3Fuc-nLc6Cer (R06038, EC 2.4.1.152, 2.4.1.65)
* this glycan + nLc8Cer <=> GDP + G00084 (R06039, EC 2.4.1.152, 2.4.1.65)
* this glycan + G00073 <=> GDP + G00074 (R06041, EC 2.4.1.69)
* this glycan + Sialyl-3-paragloboside <=> GDP + IV3NeuAc,III3Fuc-nLc4Cer (R06075, EC 2.4.1.65, 2.4.1.-)
* this glycan + VI2Fuc-nLc6 <=> GDP + G00081 (R06076, EC 2.4.1.152, 2.4.1.65)
* this glycan + iso-nLc8Cer <=> GDP + Monofucosyllactoisooctaosylceramide (R06085, EC 2.4.1.69)
* this glycan + Monofucosyllactoisooctaosylceramide <=> GDP + G00079 (R06086, EC 2.4.1.69)
* this glycan + iso-nLc8Cer <=> GDP + Monofucosyllactoisooctaosylceramide (R06089, EC 2.4.1.69)
* this glycan + Monofucosyllactoisooctaosylceramide <=> GDP + G00079 (R06090, EC 2.4.1.69)
* this glycan + IV2Fuc-nLc4Cer <=> GDP + III3,IV2Fuc-nLc4Cer (R06095, EC 2.4.1.152, 2.4.1.65)
* this glycan + Lc4Cer <=> GDP + Fuc-Lc4Cer (R06155, EC 2.4.1.65)
* this glycan + Lc4Cer <=> GDP + IV2Fuc-Lc4Cer (R06156, EC 2.4.1.69)
* this glycan + Type IA glycolipid <=> GDP + ALeb glycolipid (R06162, EC 2.4.1.65)
* this glycan + IV2Fuc-Lc4Cer <=> GDP + IV2Fuc,III4Fuc-Lc4Cer (R06163, EC 2.4.1.65)
* this glycan + Type IB glycolipid <=> GDP + BLeb glycolipid (R06164, EC 2.4.1.65)
* this glycan + 3'-isoLM1 <=> GDP + Fuc-3'-isoLM1 (R06165, EC 2.4.1.65)
* this glycan + G00038 <=> GDP + Type IB glycolipid (R06170, EC 2.4.1.69)
* this glycan + V3Fuc-nLc6Cer <=> GDP + V3Fuc,III3Fuc-nLc6Cer (R06221, EC 2.4.1.152, 2.4.1.65)
* this glycan + G00084 <=> GDP + G00085 (R06222, EC 2.4.1.152, 2.4.1.65)
* this glycan + G00085 <=> GDP + G00086 (R06224, EC 2.4.1.152, 2.4.1.65)
* this glycan + G00081 <=> GDP + Trifucosyl Lewis y (R06227, EC 2.4.1.152, 2.4.1.65)
* this glycan + nLc6Cer <=> GDP + III3Fuc-nLc6Cer (R06230, EC 2.4.1.152, 2.4.1.65)
* this glycan + [Protein]-L-serine <=> GDP + G13052 (R09295, EC 2.4.1.221)
* this glycan + G00179 <=> GDP + G13056 (R09318, EC 2.4.1.214)
* this glycan + G00014 <=> GDP + G10770 (R09319, EC 2.4.1.68)
* this glycan + G13058 <=> GDP + G13059 (R09324, EC 2.4.1.-)
* this glycan + G10770 <=> GDP + G05477 (R11318, EC 2.4.1.214)
* Type II A antigen + this glycan <=> III3,IV2Fuca,IV3GalNAca-nLc4-Cer + GDP (R13173, EC 2.4.1.65)
* Type II B antigen + this glycan <=> III3,IV2Fuca,IV3Gala-nLc4-Cer + GDP (R13174, EC 2.4.1.65)

## Networks
* N-Glycan biosynthesis (nt06015)
* Blood group carbohydrate antigen biosynthesis (nt06035)

The glycan described above: GDP-L-fucose
KEGG glycan G10615
Also called: (GDP-LFuc)1

## Comment
* Same as: C00325
